L-cysteine degradation I
Source: HumanCyc, through Pathway Commons. Organism: Homo sapiens.
Genes (2): CDO1, GOT1
Small molecules (7): 2-oxoglutarate(2-); 3-sulfinatopyruvate(2-); 3-sulfino-L-alanine(1-); L-cysteine zwitterion; L-glutamate(1-); pyruvate; sulfite
Pathway Commons derived these pairs by rule from the database's reactions. Any PMIDs belong to those reactions, and may not test the pair.

Relations between its molecules:
CDO1 catalyses a step that precedes the step catalysed by GOT1 [PMID 3346220, 14514920, 17135237].
2-oxoglutarate(2-) is consumed under control of GOT1 [PMID 2225456, 2241899, 3346220, 6930651, 7113743, 7460273 and 3 more].
L-cysteine zwitterion is consumed under control of CDO1 [PMID 17135237].
3-sulfino-L-alanine(1-) is consumed under control of GOT1 [PMID 3346220].
3-sulfinatopyruvate(2-) is used to produce pyruvate, sulfite.
2-oxoglutarate(2-) is used to produce 3-sulfinatopyruvate(2-); L-glutamate(1-) [PMID 429360, 454616, 754189, 1737786, 1931970, 1973834 and 49 more].
L-cysteine zwitterion is used to produce 3-sulfino-L-alanine(1-) [PMID 17135237].
3-sulfino-L-alanine(1-) is used to produce 3-sulfinatopyruvate(2-); L-glutamate(1-) [PMID 3346220].
CDO1 controls production of 3-sulfino-L-alanine(1-) [PMID 14514920, 17135237].
GOT1 controls production of 3-sulfinatopyruvate(2-) [PMID 3346220]; L-glutamate(1-) [PMID 2225456, 2241899, 3346220, 6930651, 7113743, 7460273 and 3 more].
2-oxoglutarate(2-) reacts with 3-sulfino-L-alanine(1-) [PMID 3346220].